AMP biosynthesis via salvage pathway in Anaeromyxobacter sp. (strain Fw109-5)

Class: Purine metabolism

Sub-pathway: AMP from ADP
Step 1 of 1: Adenylate kinase, gene adk (Anae109_1932), UniProt A7HBN9, EC 2.7.4.3
  AMP + ATP = 2 ADP [RHEA:12973]
  Location: Cytoplasm
  Function: Catalyzes the reversible transfer of the terminal phosphate group between ATP and AMP. Plays an important role in cellular energy homeostasis and in adenine nucleotide metabolism.
  Evidence for the pathway: by sequence model

Sub-pathway: AMP from adenine
Step 1 of 1: Adenine phosphoribosyltransferase, gene apt (Anae109_0788), UniProt A7H8F4, EC 2.4.2.7
  AMP + diphosphate = 5-phospho-alpha-D-ribose 1-diphosphate + adenine [RHEA:16609]
  Location: Cytoplasm
  Evidence for the pathway: by sequence model
